# Panx1 (Pannexin 1)

Organism: Rattus norvegicus
Source: PhosphoSitePlus regulatory sites

Modified sites with a known effect (4):
- T302 phosphorylation: FVPFRQKtDVLKVYE | function: activity, inhibited | note: inhibits mechanical stretch induced activation of Panx1 channels | PMID 33276429
- Y308 phosphorylation: KTDVLKVyEILPTFD | function: activity, induced | process: apoptosis, induced | note: NMDAR-Src-Panx1 signaling | PMID 26854804
- S328 phosphorylation: SEGYNDLsLYNLFLE | function: activity, inhibited | note: inhibits mechanical stretch induced activation of Panx1 channels | PMID 33276429
- S394 phosphorylation: TKGEDQGsQRMDFKD | function: activity, induced; receptor internalization, induced; protein conformation | PMID 34301850

Protein type: Cell adhesion; Membrane protein, integral; Membrane protein, multi-pass
UniProt: P60570
